BioModels MODEL1006230049: Vinnakota2006_MuscleGlycogenolysis_ModelC (part 1 of 2)

Publication: PMID 16617075

This a model from the article:
Dynamics of muscle glycogenolysis modeled with pH time course computation and pH-dependent reaction equilibria and enzyme kinetics.
Vinnakota K, Kemp ML, Kushmerick MJ. Biophys J 2006 Aug 15;91(4):1264-87 16617075 ,
Abstract:
Cellular metabolites are moieties defined by their specific binding constants to H+, Mg2+, and K+ or anions without ligands. As a consequence, every biochemical reaction in the cytoplasm has an associated proton stoichiometry that is generally noninteger- and pH-dependent. Therefore, with metabolic flux, pH is altered in a medium with finite buffer capacity. Apparent equilibrium constants and maximum enzyme velocities, which are functions of pH, are also altered. We augmented an earlier mathematical model of skeletal muscle glycogenolysis with pH-dependent enzyme kinetics and reaction equilibria to compute the time course of pH changes. Analysis shows that kinetics and final equilibrium states of the closed system are highly constrained by the pH-dependent parameters. This kinetic model of glycogenolysis, coupled to creatine kinase and adenylate kinase, simulated published experiments made with a cell-free enzyme mixture to reconstitute the network and to synthesize PCr and lactate in vitro. Using the enzyme kinetic and thermodynamic data in the literature, the simulations required minimal adjustments of parameters to describe the data. These results show that incorporation of appropriate physical chemistry of the reactions with accurate kinetic modeling gives a reasonable simulation of experimental data and is necessary for a physically correct representation of the metabolic network. The approach is general for modeling metabolic networks beyond the specific pathway and conditions presented here.
This model was taken from the CellML repository and automatically converted to SBML.
The original model was: Vinnakota K, Kemp ML, Kushmerick MJ. (2006) - version=1.0
The original CellML model was created by:
Geoffrey Nunns
The University of Auckland


Rules and equations
- d(PCr)/dt = dPCrdt
- d(Cr)/dt = dCrdt
- d(NAD)/dt = dNADdt
- d(NADH)/dt = dNADHdt
- d(ATP)/dt = dATPdt
- d(ADP)/dt = dADPdt
- d(AMP)/dt = dAMPdt
- d(Pi)/dt = dPidt
- d(Gly)/dt = dGlydt
- d(G1P)/dt = dG1Pdt
- d(G6P)/dt = dG6Pdt
- d(F6P)/dt = dF6Pdt
- d(FBP)/dt = dFBPdt
- d(DHAP)/dt = dDHAPdt
- d(G3P)/dt = dG3Pdt
- d(GAP)/dt = dGAPdt
- d(BPG)/dt = dBGPdt
- d(P3G)/dt = dP3Gdt
- d(P2G)/dt = dP2Gdt
- d(PEP)/dt = dPEPdt
- d(PYR)/dt = dPYRdt
- d(LAC)/dt = dLACdt
- d(Mg)/dt = {fixmg * (RHSterm2_mgODE + RHSterm1_mgODE * pHODEterm1) / (1 - RHSterm1_mgODE * pHODEterm2) if time <= 1; otherwise fixmg * RHSterm2_mgODE}
- d(pH_calc)/dt = fixpH * (pHODEterm1 + RHSterm2_mgODE * pHODEterm2) / (1 - RHSterm1_mgODE * pHODEterm2)
- d(protonload)/dt = -protons_consumed
- Par_1 = 1.9 * 5
- Par_2 = 0.002
- Par_3 = 1.7
- Par_4 = 4
- Par_5 = 2
- Par_6 = 4.7
- Par_7 = 1.5
- Par_8 = 2.7
- Par_9 = 1.01
- Par_10 = 2
- Par_11 = 4.6
- Par_12 = 1.5
- Par_13 = 1.5
- Par_14 = 7.4
- Par_15 = 4.4
- Par_16 = 0.00266055
- Par_17 = 2
- Par_18 = 1.75052
- Par_19 = 1.9 * 4.8
- Par_20 = 6.3
- Par_21 = 3
- Par_22 = 1.9 * 8.8
- Par_23 = 4.8
- Par_24 = 1.19
- Par_25 = 1.9 * 5.6
- Par_26 = 1.8
- Par_27 = 2
- Par_28 = 8
- Par_29 = 2.5
- Par_30 = 4.02
- Par_31 = 4.02
- Par_32 = 2.7
- Par_33 = 2.7
- Par_34 = 8.7
- Par_35 = 6
- Par_36 = 1
- Par_37 = 1
- Par_38 = 13
- Par_39 = 1.9 * 0.0106591
- Par_40 = 5
- Par_41 = 2
- Par_42 = 1
- Par_43 = 1.9 * 12
- Par_44 = 3.2
- Par_45 = 6.1
- Par_46 = 1.9 * 8.25
- Par_47 = 1.8
- Par_48 = 1.2
- Par_49 = 2.2
- Par_50 = 8
- Par_51 = 1.9 * 1.265
- Par_52 = 2.5
- Par_53 = 9
- Par_54 = 2.9
- Par_55 = 8
- Par_56 = 3.3
- Par_57 = 1.9 * 1.12
- Par_58 = 2
- Par_59 = 8
- Par_60 = 1.2
- Par_61 = 3.5
- Par_62 = 1.9 * 1.12
- Par_63 = 2
- Par_64 = 1.4
- Par_65 = 1.9 * 1.92
- Par_66 = 1
- Par_67 = 3.7
- Par_68 = 1.9 * 1.44
- Par_69 = 8
- Par_70 = 3
- Par_71 = 7.05
- Par_72 = 1.13
- Par_73 = 1.9 * 1.92
- Par_74 = 3.35
- Par_75 = 2
- Par_76 = 1.7
- Par_77 = 8.49
- Par_78 = 1.9 * 5
- Par_79 = 1.11
- Par_80 = 3.5
- Par_81 = 1.35
- Par_82 = 3.9
- Par_83 = 3.8
- Par_84 = 1.9 * 8.8
- Par_85 = 3.2
- Par_86 = 2.7
- Par_87 = 3.5
- Par_88 = 5
- Par_89 = 1
- Par_90 = 1
- Par_91 = 1.5
- Par_92 = 2.5
- Par_93 = 1
- Par_94 = 310.15
- Par_95 = 0.005
- Par_96 = 0.08
- Par_97 = 1
- Par_98 = 7.3
- Par_99 = 0
- Par_100 = 45
- addbuffer = Par_97
- pHstat = Par_98
- pH_cy = {pH_calc if time <= 1 or time > 1 and addbuffer = 0; otherwise pHstat}
- T = Par_94
- I = Par_90
- mgT = Par_95
- k = Par_96
- c0 = 1
- RT2dadT = 1.4775
- B = 1.6
- Icorr = RT2dadT * sqrt(I) / (1 + B * sqrt(I))
- I1 = 0.1
- alphadebye = 1.17582
- IcorrpKa = 1 * alphadebye * (sqrt(I1) / (1 + B * sqrt(I1)) - sqrt(I) / (1 + B * sqrt(I))) / ln(10)
- TcorrpKa = (1 / T - 1 / T1) / (ln(10) * R)
- RTalpha = 2.91482
- IcorrdeltaGpof = RTalpha * sqrt(I) / (1 + B * sqrt(I))
- pKak_Pi = 0.5
- deltaH1o_Pi = 3
- deltaHmgo_Pi = -2.9
- deltaH1_Pi = deltaH1o_Pi + Icorr * (2^2 + 1^2 - 1^2)
- deltaHmg_Pi = deltaHmgo_Pi + Icorr * (2^2 + 2^2 - 0^2)
- pKa1_Pi = 6.75 + IcorrpKa / 1 * (2^2 + 1^2 - 1^2) + TcorrpKa * deltaH1_Pi
- pKamg_Pi = 1.65 + IcorrpKa / 1 * (2^2 + 1^2 - 1^2) + TcorrpKa * deltaHmg_Pi
- P_Pi = 1 + 10^(-pH_cy + pKa1_Pi) + Mg / c0 * 10^pKamg_Pi + k / c0 * 10^pKak_Pi
- HPi2 = 1 / P_Pi
- H2Pi1 = 10^(-pH_cy + pKa1_Pi) * HPi2
- kPi = k / c0 * 10^pKak_Pi * HPi2
- mgPi = Mg / c0 * 10^pKamg_Pi * HPi2
- Navg_Pi = 1 * H2Pi1
- dNavgPidH = 10^pKa1_Pi * (P_Pi - 10^(-pH_cy + pKa1_Pi)) / (c0 * P_Pi^2)
- dNavgPidmg = (-10^(-pH_cy)) / c0 * 10^(pKa1_Pi + pKamg_Pi) / P_Pi^2
- dmgPidmg = (P_Pi * 10^pKamg_Pi / c0 - Mg / c0 * 10^(2 * pKamg_Pi) / c0) / P_Pi^2
- dmgPidpH = Mg / c0 * 10^(-pH_cy + pKa1_Pi + pKamg_Pi) * ln(10) / P_Pi^2
- NH_HPi2 = 1
- deltaGof_HPi2 = -1096.1
- deltaGpof_HPi2 = deltaGof_HPi2 + NH_HPi2 * ln(10) * R * T * pH_cy - IcorrdeltaGpof * (4 - NH_HPi2)
- deltaH1o_ATP = -5
- deltaHmgo_ATP = -18
- deltaHko_ATP = -1
- deltaH1_ATP = deltaH1o_ATP + Icorr * (4^2 + 1^2 - 3^2)
- deltaHmg_ATP = deltaHmgo_ATP + Icorr * (4^2 + 2^2 - 2^2)
- deltaHk_ATP = deltaHko_ATP + Icorr * (4^2 + 1^2 - 3^2)
- pKa1_ATP = 6.48 + IcorrpKa / 1 * (4^2 + 1^2 - 3^2) + TcorrpKa * deltaH1_ATP
- pKamg_ATP = 4.19 + IcorrpKa / 1 * (4^2 + 2^2 - 2^2) + TcorrpKa * deltaHmg_ATP
- pKak_ATP = 1.17 + IcorrpKa / 1 * (4^2 + 1^2 - 3^2) + TcorrpKa * deltaHk_ATP
- P_ATP = 1 + 10^(-pH_cy + pKa1_ATP) + Mg / c0 * 10^pKamg_ATP + k / c0 * 10^pKak_ATP
- ATP4 = 1 / P_ATP
- HATP3 = 10^(-pH_cy + pKa1_ATP) * ATP4
- mgATP2 = Mg / c0 * 10^pKamg_ATP * ATP4
- kATP = k / c0 * 10^pKak_ATP * ATP4
- Navg_ATP = 0 * ATP4 + 1 * HATP3 + 0 * mgATP2 + 0 * kATP
- dNavgATPdH = 10^pKa1_ATP * (P_ATP - 10^(-pH_cy + pKa1_ATP)) / (c0 * P_ATP^2)
- dNavgATPdmg = (-10^(-pH_cy)) / c0 * 10^(pKa1_ATP + pKamg_ATP) / P_ATP^2
- dmgATP2dmg = (P_ATP * 10^pKamg_ATP / c0 - Mg / c0 * 10^(2 * pKamg_ATP) / c0) / P_ATP^2
- dmgATP2dpH = Mg / c0 * 10^(-pH_cy + pKa1_ATP + pKamg_ATP) * ln(10) / P_ATP^2
- NH_ATP4 = 12
- deltaGof_ATP4 = -2768.1
- deltaGpof_ATP4 = deltaGof_ATP4 + NH_ATP4 * R * T * ln(10) * pH_cy - IcorrdeltaGpof * (16 - NH_ATP4)
- pKak_ADP = 1
- deltaH1o_ADP = -3
- deltaHmgo_ADP = -15
- deltaH1_ADP = deltaH1o_ADP + Icorr * (3^2 + 1^2 - 2^2)
- deltaHmg_ADP = deltaHmgo_ADP + Icorr * (3^2 + 2^2 - 1^2)
- pKa1_ADP = 6.38 + IcorrpKa / 1 * (3^2 + 1^2 - 2^2) + TcorrpKa * deltaH1_ADP
- pKamg_ADP = 3.25 + IcorrpKa / 1 * (3^2 + 2^2 - 1^2) + TcorrpKa * deltaHmg_ADP
- P_ADP = 1 + 10^(-pH_cy + pKa1_ADP) + Mg / c0 * 10^pKamg_ADP + k / c0 * 10^pKak_ADP
- ADP3 = 1 / P_ADP
- HADP2 = 10^(-pH_cy + pKa1_ADP) * ADP3
- mgADP = ADP3 * Mg / c0 * 10^pKamg_ADP
- kADP = ADP3 * k / c0 * 10^pKak_ADP
- Navg_ADP = 0 * ADP3 + 1 * HADP2 + 0 * mgADP + 0 * kADP
- dNavgADPdH = 10^pKa1_ADP * (P_ADP - 10^(-pH_cy + pKa1_ADP)) / (c0 * P_ADP^2)
- dNavgADPdmg = (-10^(-pH_cy)) / c0 * 10^(pKa1_ADP + pKamg_ADP) / P_ADP^2
- dmgADPdmg = (P_ADP * 10^pKamg_ADP / c0 - Mg / c0 * 10^(2 * pKamg_ADP) / c0) / P_ADP^2
- dmgADPdpH = Mg / c0 * 10^(-pH_cy + pKa1_ADP + pKamg_ADP) * ln(10) / P_ADP^2
- NH_ADP3 = 12
- deltaGof_ADP3 = -1906.13
- deltaGpof_ADP3 = deltaGof_ADP3 + NH_ADP3 * R * T * ln(10) * pH_cy - IcorrdeltaGpof * (9 - NH_ADP3)
- deltaH1o_AMP = -3
- deltaHmgo_AMP = -7.5
- deltaH1_AMP = deltaH1o_AMP + Icorr * (2^2 + 1^2 - 1^2)
- deltaHmg_AMP = deltaHmgo_AMP + Icorr * (2^2 + 2^2 - 0^2)
- pKa1_AMP = 6.29 + IcorrpKa / 1 * (2^2 + 1^2 - 1^2) + TcorrpKa * deltaH1_AMP
- pKamg_AMP = 1.92 + IcorrpKa / 1 * (2^2 + 2^2 - 0^2) + TcorrpKa * deltaHmg_AMP
- P_AMP = 1 + 10^(pKa1_AMP - pH_cy) + Mg / c0 * 10^pKamg_AMP
- AMP2 = 1 / P_AMP
- HAMP1 = AMP2 * 10^(pKa1_AMP - pH_cy)
- mgAMP = Mg / c0 * 10^pKamg_AMP * AMP2
- Navg_AMP = 0 * AMP2 + HAMP1 + 0 * mgAMP
- dNavgAMPdH = 10^pKa1_AMP * (P_AMP - 10^(-pH_cy + pKa1_AMP)) / (c0 * P_AMP^2)
- dNavgAMPdmg = (-10^(-pH_cy)) / c0 * 10^(pKa1_AMP + pKamg_AMP) / P_AMP^2
- dmgAMPdmg = (P_AMP * 10^pKamg_AMP / c0 - Mg / c0 * 10^(2 * pKamg_AMP) / c0) / P_AMP^2
- dmgAMPdpH = Mg / c0 * 10^(-pH_cy + pKa1_AMP + pKamg_AMP) * ln(10) / P_AMP^2
- NH_AMP2 = 12
- deltaGof_AMP2 = -1040.45
- deltaGpof_AMP2 = deltaGof_AMP2 + NH_AMP2 * ln(10) * R * T * pH_cy - IcorrdeltaGpof * (4 - NH_AMP2)
- pKak_PCR = 0.31
- deltaH1o_PCR = 2.66
- deltaHmgo_PCR = 8.19
- deltaH1_PCR = deltaH1o_PCR + Icorr * (2^2 + 1^2 - 1^2)
- deltaHmg_PCR = deltaHmgo_PCR + Icorr * (2^2 + 2^2 - 0^2)
- pKa1_PCR = 4.5 + IcorrpKa / 1 * (2^2 + 1^2 - 1^2) + TcorrpKa * deltaH1_PCR
- pKamg_PCR = 1.6 + IcorrpKa / 1 * (2^2 + 2^2 - 0^2) + TcorrpKa * deltaHmg_PCR
- P_PCR = 1 + 10^(-pH_cy + pKa1_PCR) + Mg / c0 * 10^pKamg_PCR + k / c0 * 10^pKak_PCR
- HPCR = 1 / P_PCR
- H2PCR = 10^(-pH_cy + pKa1_PCR) * HPCR
- kPCR = k / c0 * 10^pKak_PCR * HPCR
- mgPCR = Mg / c0 * 10^pKamg_PCR * HPCR
- Navg_PCR = H2PCR
- dNavgPCRdH = 10^pKa1_PCR * (P_PCR - 10^(-pH_cy + pKa1_PCR)) / (c0 * P_PCR^2)
- dNavgPCRdmg = (-10^(-pH_cy)) / c0 * 10^(pKa1_PCR + pKamg_PCR) / P_PCR^2
- dmgPCRdmg = (P_PCR * 10^pKamg_PCR / c0 - Mg / c0 * 10^(2 * pKamg_PCR) / c0) / P_PCR^2
- dmgPCRdpH = Mg / c0 * 10^(-pH_cy + pKa1_PCR + pKamg_PCR) * ln(10) / P_PCR^2
- NH_HPCR = 8
- pKa1_CR = 2.3
- P_CR = 1 + 10^(-pH_cy + pKa1_CR)
- HCR = 1 / P_CR
- H2CR = HCR * 10^(-pH_cy + pKa1_CR)
- Navg_CR = 0 * HCR + 1 * H2CR
- dNavgCRdH = 10^pKa1_CR * (P_CR - 10^(-pH_cy + pKa1_CR)) / (c0 * P_CR^2)
- dNavgCRdmg = 0
- NH_HCR = 9
- deltaH1o_G1P = -1.7
- deltaHmgo_G1P = -12
- deltaH1_G1P = deltaH1o_G1P + Icorr * (2^2 + 1^2 - 1^2)
- deltaHmg_G1P = deltaHmgo_G1P + Icorr * (2^2 + 2^2 - 0^2)
- pKa1_G1P = 6.09 + IcorrpKa / 1 * (2^2 + 1^2 - 1^2) + TcorrpKa * deltaH1_G1P
- pKamg_G1P = 2.48 + IcorrpKa / 1 * (2^2 + 2^2 - 0^2) + TcorrpKa * deltaHmg_G1P
- P_G1P = 1 + 10^(-pH_cy) * 10^pKa1_G1P + Mg / c0 * 10^pKamg_G1P
- UG1P = 1 / P_G1P
- HG1P = UG1P * 10^(-pH_cy + pKa1_G1P)
- mgG1P = UG1P * Mg / c0 * 10^pKamg_G1P
- Navg_G1P = HG1P
- dNavgG1PdH = 10^pKa1_G1P * (P_G1P - 10^(-pH_cy + pKa1_G1P)) / (c0 * P_G1P^2)
- dNavgG1Pdmg = (-10^(-pH_cy)) / c0 * 10^(pKa1_G1P + pKamg_G1P) / P_G1P^2
- dmgG1Pdmg = (P_G1P * 10^pKamg_G1P / c0 - Mg / c0 * 10^(2 * pKamg_G1P) / c0) / P_G1P^2
- dmgG1PdpH = Mg / c0 * 10^(-pH_cy + pKa1_G1P + pKamg_G1P) * ln(10) / P_G1P^2
- NH_UG1P = 11
- deltaGof_UG1P = -1756.87
- deltaGpof_UG1P = deltaGof_UG1P + NH_UG1P * ln(10) * R * T * pH_cy - IcorrdeltaGpof * (4 - NH_UG1P)
- pKa1_G6P = 6.11
- P_G6P = 1 + 10^(-pH_cy + pKa1_G6P)
- UG6P = 1 / P_G6P
- HG6P = UG6P * 10^(-pH_cy + pKa1_G6P)
- Navg_G6P = HG6P
- dNavgG6PdH = 10^pKa1_G6P * (P_G6P - 10^(-pH_cy + pKa1_G6P)) / (c0 * P_G6P^2)
- dNavgG6Pdmg = 0
- NH_UG6P = 11
- deltaGof_UG6P = -1763.94
- deltaGpof_UG6P = deltaGof_UG6P + NH_UG6P * ln(10) * R * T * pH_cy - IcorrdeltaGpof * (4 - NH_UG6P)
- pKa1_F6P = 5.89
- P_F6P = 1 + 10^(-pH_cy + pKa1_F6P)
- UF6P = 1 / P_F6P
- HF6P = UF6P * 10^(-pH_cy + pKa1_F6P)
- Navg_F6P = HF6P
- dNavgF6PdH = 10^pKa1_F6P * (P_F6P - 10^(-pH_cy + pKa1_F6P)) / (c0 * P_F6P^2)
- dNavgF6Pdmg = 0
- NH_UF6P = 11
- deltaGof_UF6P = -1760.8
- deltaGpof_UF6P = deltaGof_UF6P + NH_UF6P * ln(10) * R * T * pH_cy - IcorrdeltaGpof * (4 - NH_UF6P)
- pKa1_FDP = 6.4
- pKa2_FDP = 5.92
- pKamg_FDP = 2.7
- P_FDP = 1 + 10^(-pH_cy + pKa1_FDP) + 10^((-2) * pH_cy + pKa1_FDP + pKa2_FDP) + Mg / c0 * 10^pKamg_FDP
- UFDP = 1 / P_FDP
- HFDP = UFDP * 10^(-pH_cy + pKa1_FDP)
- H2FDP = UFDP * 10^((-2) * pH_cy + pKa1_FDP + pKa2_FDP)
- mgFDP = UFDP * Mg / c0 * 10^pKamg_FDP
- Navg_FDP = HFDP + 2 * H2FDP
- dNavgFDPdH = (P_FDP * (10^pKa1_FDP + 2 * 10^(-pH_cy + pKa1_FDP + pKa2_FDP)) - (10^(-pH_cy + pKa1_FDP) + 2 * 10^((-2) * pH_cy + pKa1_FDP + pKa2_FDP)) * (10^pKa1_FDP + 2 * 10^(-pH_cy + pKa1_FDP + pKa2_FDP))) / (c0 * P_FDP^2)
- dNavgFDPdmg = (-(10^(-pH_cy + pKa1_FDP) + 2 * 10^((-2) * pH_cy + pKa1_FDP + pKa2_FDP))) * 10^pKamg_FDP / (c0 * P_FDP^2)
- dmgFDPdmg = (P_FDP * 10^pKamg_FDP / c0 - Mg / c0 * 10^(2 * pKamg_FDP) / c0) / P_FDP^2
- dmgFDPdpH = Mg / c0 * 10^pKamg_FDP * (P_FDP * 10^(-pH_cy + pKa1_FDP) * ln(10) - 10^((-2) * pH_cy + pKa1_FDP + pKa2_FDP) * 2 * ln(10)) / P_FDP^2
- NH_UFDP = 10
- deltaGof_UFDP = -2601.4
- deltaGpof_UFDP = deltaGof_UFDP + NH_UFDP * ln(10) * R * T * pH_cy - IcorrdeltaGpof * (16 - NH_UFDP)
- pKa1_GAP = 6.45
- P_GAP = 1 + 10^(-pH_cy + pKa1_GAP)
- UGAP = 1 / P_GAP
- HGAP = UGAP * 10^(-pH_cy + pKa1_GAP)
- Navg_GAP = HGAP
- dNavgGAPdH = 10^pKa1_GAP * (P_GAP - 10^(-pH_cy + pKa1_GAP)) / (c0 * P_GAP^2)
- dNavgGAPdmg = 0
- NH_UGAP = 5
- deltaGof_UGAP = -1288.6
- deltaGpof_UGAP = deltaGof_UGAP + NH_UGAP * ln(10) * R * T * pH_cy - IcorrdeltaGpof * (4 - NH_UGAP)
- pKamg_G3P = 1.63
- deltaH1o_G3P = -3.1
- deltaH1_G3P = deltaH1o_G3P + Icorr * (2^2 + 1^2 - 1^2)
- pKa1_G3P = 6.22 + IcorrpKa / 1 * (2^2 + 1^2 - 1^2) + TcorrpKa * deltaH1_G3P
- P_G3P = 1 + 10^(-pH_cy + pKa1_G3P) + Mg / c0 * 10^pKamg_G3P
- UG3P = 1 / P_G3P
- HG3P = UG3P * 10^(-pH_cy + pKa1_G3P)
- mgG3P = UG3P * Mg / c0 * 10^pKamg_G3P
- Navg_G3P = HG3P
- dNavgG3PdH = 10^pKa1_G3P * (P_G3P - 10^(-pH_cy + pKa1_G3P)) / (c0 * P_G3P^2)
- dNavgG3Pdmg = (-10^(-pH_cy)) / c0 * 10^(pKa1_G3P + pKamg_G3P) / P_G3P^2
- dmgG3Pdmg = (P_G3P * 10^pKamg_G3P / c0 - Mg / c0 * 10^(2 * pKamg_G3P) / c0) / P_G3P^2
- dmgG3PdpH = Mg / c0 * 10^(-pH_cy + pKa1_G3P + pKamg_G3P) * ln(10) / P_G3P^2
- NH_UG3P = 7
- deltaGof_UG3P = -1339.25
- deltaGpof_UG3P = deltaGof_UG3P + NH_UG3P * ln(10) * R * T * pH_cy - IcorrdeltaGpof * (4 - NH_UG3P)
- pKa1_DHAP = 5.9
- pKamg_DHAP = 1.57
- P_DHAP = 1 + 10^(-pH_cy + pKa1_DHAP) + Mg / c0 * 10^pKamg_DHAP
- UDHAP = 1 / P_DHAP
- HDHAP = UDHAP * 10^(-pH_cy + pKa1_DHAP)
- mgDHAP = UDHAP * Mg / c0 * 10^pKamg_DHAP
- Navg_DHAP = HDHAP
- dNavgDHAPdH = 10^pKa1_DHAP * (P_DHAP - 10^(-pH_cy + pKa1_DHAP)) / (c0 * P_DHAP^2)
- dNavgDHAPdmg = (-10^(-pH_cy)) / c0 * 10^(pKa1_DHAP + pKamg_DHAP) / P_DHAP^2
- dmgDHAPdmg = (P_DHAP * 10^pKamg_DHAP / c0 - Mg / c0 * 10^(2 * pKamg_DHAP) / c0) / P_DHAP^2
- dmgDHAPdpH = Mg / c0 * 10^(-pH_cy + pKa1_DHAP + pKamg_DHAP) * ln(10) / P_DHAP^2
- NH_UDHAP = 5
- deltaGof_UDHAP = -1296.26
- deltaGpof_UDHAP = deltaGof_UDHAP + NH_UDHAP * ln(10) * R * T * pH_cy - IcorrdeltaGpof * (4 - NH_UDHAP)
- pKa1_13DPG = 7.5
- P_13DPG = 1 + 10^(-pH_cy + pKa1_13DPG)
- U13DPG = 1 / P_13DPG
- H13DPG = U13DPG * 10^(-pH_cy + pKa1_13DPG)
- Navg_13DPG = H13DPG
- dNavg13DPGdH = 10^pKa1_13DPG * (P_13DPG - 10^(-pH_cy + pKa1_13DPG)) / (c0 * P_13DPG^2)
- dNavg13DPGdmg = 0
- NH_U13DPG = 4
- deltaGof_U13DPG = -2356.14
- deltaGpof_U13DPG = deltaGof_U13DPG + NH_U13DPG * ln(10) * R * T * pH_cy - IcorrdeltaGpof * (16 - NH_U13DPG)
- pKa1_3PG = 6.21
- P_3PG = 1 + 10^(-pH_cy + 6.21)
- U3PG = 1 / P_3PG
- H3PG = U3PG * 10^(-pH_cy + 6.21)
- Navg_3PG = H3PG
- dNavg3PGdH = 10^pKa1_3PG * (P_3PG - 10^(-pH_cy + pKa1_3PG)) / (c0 * P_3PG^2)
- dNavg3PGdmg = 0
- NH_U3PG = 4
- deltaGof_U3PG = -1502.54
- deltaGpof_U3PG = deltaGof_U3PG + NH_U3PG * ln(10) * R * T * pH_cy - IcorrdeltaGpof * (9 - NH_U3PG)
- pKa1_2PG = 7
- pKamg_2PG = 2.45
- pKak_2PG = 1.18
- P_2PG = 1 + 10^(-pH_cy + pKa1_2PG) + Mg / c0 * 10^pKamg_2PG + k / c0 * 10^pKak_2PG
- U2PG = 1 / P_2PG
- H2PG = U2PG * 10^(-pH_cy + pKa1_2PG)
- mg2PG = U2PG * Mg / c0 * 10^pKamg_2PG
- k2PG = U2PG * k / c0 * 10^pKak_2PG
- Navg_2PG = H2PG
- dNavg2PGdH = 10^pKa1_2PG * (P_2PG - 10^(-pH_cy + pKa1_2PG)) / (c0 * P_2PG^2)
- dNavg2PGdmg = (-10^(-pH_cy)) / c0 * 10^(pKa1_2PG + pKamg_2PG) / P_2PG^2
- dmg2PGdmg = (P_2PG * 10^pKamg_2PG / c0 - Mg / c0 * 10^(2 * pKamg_2PG) / c0) / P_2PG^2
- dmg2PGdpH = Mg / c0 * 10^(-pH_cy + pKa1_2PG + pKamg_2PG) * ln(10) / P_2PG^2
- NH_U2PG = 4
- deltaGof_U2PG = -1496.38
- deltaGpof_U2PG = deltaGof_U2PG + NH_U2PG * ln(10) * R * T * pH_cy - IcorrdeltaGpof * (9 - NH_U2PG)
- pKa1_PEP = 6.35
- pKamg_PEP = 2.26
- pKak_PEP = 1.08
- P_PEP = 1 + 10^(pKa1_PEP - pH_cy) + Mg / c0 * 10^pKamg_PEP + k / c0 * 10^pKak_PEP
- UPEP = 1 / P_PEP
- HPEP = UPEP * 10^(pKa1_PEP - pH_cy)
- kPEP = UPEP * k / c0 * 10^pKak_PEP
- mgPEP = UPEP * Mg / c0 * 10^pKamg_PEP
- Navg_PEP = HPEP
- dNavgPEPdH = 10^pKa1_PEP * (P_PEP - 10^(-pH_cy + pKa1_PEP)) / (c0 * P_PEP^2)
- dNavgPEPdmg = (-10^(-pH_cy)) / c0 * 10^(pKa1_PEP + pKamg_PEP) / P_PEP^2
- dmgPEPdmg = (P_PEP * 10^pKamg_PEP / c0 - Mg / c0 * 10^(2 * pKamg_PEP) / c0) / P_PEP^2
- dmgPEPdpH = Mg / c0 * 10^(-pH_cy + pKa1_PEP + pKamg_PEP) * ln(10) / P_PEP^2
- NH_UPEP = 2
- deltaGof_UPEP = -1263.65
- deltaGpof_UPEP = deltaGof_UPEP + NH_UPEP * ln(10) * R * T * pH_cy - IcorrdeltaGpof * (9 - NH_UPEP)
- pKa1_PYR = 2.49
- P_PYR = 1 + 10^(-pH_cy + pKa1_PYR)
- UPYR = 1 / P_PYR
- HPYR = UPYR * 10^(-pH_cy + pKa1_PYR)
- Navg_PYR = HPYR
- dNavgPYRdH = 10^pKa1_PYR * (P_PYR - 10^(-pH_cy + pKa1_PYR)) / (c0 * P_PYR^2)
- dNavgPYRdmg = 0
- NH_UPYR = 3
- deltaGof_UPYR = -472.27
- deltaGpof_UPYR = deltaGof_UPYR + NH_UPYR * ln(10) * R * T * pH_cy - IcorrdeltaGpof * (1 - NH_UPYR)
- pKamg_LAC = 0.98
- deltaH1o_LAC = -0.33
- deltaH1_LAC = deltaH1o_LAC + Icorr * (1^2 + 1^2 - 0^2)
- pKa1_LAC = 3.67 + IcorrpKa / 1 * (1^2 + 1^2 - 0^2) + TcorrpKa * deltaH1_LAC
- P_LAC = 1 + 10^(-pH_cy + pKa1_LAC) + Mg / c0 * 10^pKamg_LAC
- ULAC = 1 / P_LAC
- HLAC = ULAC * 10^(-pH_cy + pKa1_LAC)
- mgLAC = Mg / c0 * 10^pKamg_LAC * ULAC
- Navg_LAC = HLAC
- dNavgLACdH = 10^pKa1_LAC * (P_LAC - 10^(-pH_cy + pKa1_LAC)) / (c0 * P_LAC^2)
- dNavgLACdmg = (-10^(-pH_cy)) / c0 * 10^(pKa1_LAC + pKamg_LAC) / P_LAC^2